RN486
Type: synthetic organic

Targets:
1. Bruton tyrosine kinase [BTK] (inhibitor, inhibition; pKd 9.5; human; PMID 22228807)
2. STE20 like kinase [SLK] (inhibitor, inhibition; pKd 7.4; human; PMID 22228807)